L-lysine biosynthesis via DAP pathway in Helicobacter pylori (strain Shi470)

Class: Amino-acid biosynthesis

Sub-pathway: (S)-tetrahydrodipicolinate from L-aspartate
Step 3 of 4: 4-hydroxy-tetrahydrodipicolinate synthase, gene dapA (HPSH_02245), UniProt B2USR7, EC 4.3.3.7
  L-aspartate 4-semialdehyde + pyruvate = (2S,4S)-4-hydroxy-2,3,4,5-tetrahydrodipicolinate + H2O + H(+) [RHEA:34171]
  Location: Cytoplasm
  Function: Catalyzes the condensation of (S)-aspartate-beta-semialdehyde [(S)-ASA] and pyruvate to 4-hydroxy-tetrahydrodipicolinate (HTPA).
  Evidence for the pathway: by sequence model
Step 4 of 4: 4-hydroxy-tetrahydrodipicolinate reductase, gene dapB (HPSH_04375), UniProt B2UTX8, EC 1.17.1.8
  (S)-2,3,4,5-tetrahydrodipicolinate + NAD(+) + H2O = (2S,4S)-4-hydroxy-2,3,4,5-tetrahydrodipicolinate + NADH + H(+) [RHEA:35323]
  (S)-2,3,4,5-tetrahydrodipicolinate + NADP(+) + H2O = (2S,4S)-4-hydroxy-2,3,4,5-tetrahydrodipicolinate + NADPH + H(+) [RHEA:35331]
  Location: Cytoplasm
  Evidence for the pathway: by sequence model

Sub-pathway: LL-2,6-diaminopimelate from (S)-tetrahydrodipicolinate (succinylase route)
Step 3 of 3: Succinyl-diaminopimelate desuccinylase, gene dapE (HPSH_01095), UniProt B2US41, EC 3.5.1.18
  N-succinyl-(2S,6S)-2,6-diaminopimelate + H2O = (2S,6S)-2,6-diaminopimelate + succinate [RHEA:22608]
  Cofactors: Zn(2+), Co(2+)
  Evidence for the pathway: by sequence model

Sub-pathway: DL-2,6-diaminopimelate from LL-2,6-diaminopimelate
Step 1 of 1: Diaminopimelate epimerase, gene dapF (HPSH_04045), UniProt B2UTR2, EC 5.1.1.7
  (2S,6S)-2,6-diaminopimelate = meso-2,6-diaminopimelate [RHEA:15393]
  Location: Cytoplasm
  Function: Catalyzes the stereoinversion of LL-2,6-diaminopimelate (L,L-DAP) to meso-diaminopimelate (meso-DAP), a precursor of L-lysine and an essential component of the bacterial peptidoglycan.
  Evidence for the pathway: by sequence model
